Caption: Schematic representation of signaling pathways modulated by PKD1 in cancer. The deregulated expression of PKD1 results in the development of cancer. The schematic representation shows the pathways that activate PKD1, and the various downstream pathways and functions modulated by this kinase (maroon ovals). The activation of various membrane receptors, such as GPCR and other growth factor receptors (GR), leads to the activation of PKD1 by the PLC-PKC pathway through the formation of DAG. DAG modulates PKD1 function by binding and quickly recruiting it to the cell membrane for activation by PKCs. PKD1 can also be activated by the Golgi Gβγ-PKCε in the Golgi apparatus, by proteolytic cleavage by caspase 3, by oxidative stress resulting in PKD1 activation on mitochondrial surface through the action of SRC-Abl kinase and PKCδ, by UVB ray-activated SRC kinase, and by a PKC-independent self-activation mechanism. Activated PKD1 is rapidly translocated from the membrane to the cytoplasm and eventually to the nucleus, where it regulates downstream pathways. Activated PKD1 also regulates the process of vesicle trafficking from the Golgi to the membrane, which eventually controls cell surface proteins that are involved in cell adhesion, cell polarity, and motility. Depending on the cell type, PKD1 functions as either a tumor suppressor or an oncogene within the cell. A, tumor suppressor functions of PKD1. PKD1 has been shown to inhibit cancer in the prostate, breast, and GI tract. PKD1 inhibits tumorigenesis by enhancing cell adhesion and inhibiting the function of proteins involved in cell migration, cell invasion, cell proliferation, and EMT. PKD1 phosphorylates E-cadherin and β-catenin, thereby enhancing cell-cell adhesion. PKD1 helps to maintain cellular polarity by phosphorylating Par-1 polarity–associated kinase and thus enhancing its cytoplasmic sequestration by 14-3-3 protein. Activated PKD1 also helps to establish cell polarity by positively regulating the TGN carriers to the basolateral membrane. Activated PKD1 can also inhibit the transcriptional activity of β-catenin and AR, resulting in reduced cell proliferation. It also inhibits EMT by regulating the activity of snail transcription factor. PKD1 negatively regulates cell invasion by influencing the levels of MMPs through the modulation of HDACs. It also negatively regulates actin remodeling and thus cell motility through the phosphorylation of SSH-1L and cortactin. B, prooncogenic role of PKD1. The upregulation of PKD1 has been linked to the development of pancreatic and skin cancer, and it may also be involved in prostate cancer (although this notion is controversial). Some of the pathways that are modulated by PKD1 and may result in a prooncogenic role are as follows: Activated PKD1 enhances cell survival and proliferation by enhancing DNA synthesis and upregulating the function of Erk1/2 protein in the MAPK pathway, leading to the accumulation of c-Fos. Activated PKD1 decreases apoptosis by suppressing the function of the JNK pathway, resulting in decreased c-Jun levels. Under oxidative stress conditions, PKD1 enhances cell survival through activation of the NFkB pathway. PKD1 expression contributes to oncogenesis by enhancing angiogenesis by regulating the activity of HDAC5 and HDAC7.
Paper: Emerging Roles of Protein Kinase D1 in Cancer. Vasudha Sundram, et al. Mol Cancer Res. ;9(8):985-996. PMC4030726, Figure 2
Pathway figure: Signaling pathways modulated by PKD1 in cancer
